Kinase or kinase group: PKG2/cGK-II
Species: Homo sapiens
Database: Phospho.ELM

Substrates and sites (2):
- LASP1 (LIM and SH3 protein 1): S146
- PLCB3 (phospholipase C beta 3): S1105; S26
